ZNF740: innate immunity interactions
Curated in InnateDB. Organism: Homo sapiens.

- APP interacts with ZNF740 (physical association). protein array, PMID 21832049